Kinetic measurements of one enzymatic reaction
Homo sapiens: diacylglycerol O-acyltransferase (EC 2.3.1.20), DGAT2 (Q96PD7). Source: Niacin noncompetitively inhibits DGAT2 but not DGAT1 activity in HepG2 cells (PMID 15258194).
  forward direction; tissue Hep-G2 cell; rate law Michaelis-Menten; pH 8, 25 °C; Km(Oleoyl-CoA) 8.3e-06 M, concentration(Oleoyl-CoA) 2.5e-06 to 1.5e-05 M, concentration(unknown compound) 0.05 mg/ml, concentration(sn-1,2-Dioleoylglycerol) 0.0002 M
  forward direction; tissue Hep-G2 cell; inhibited by Nicotinate; rate law Noncompetitive inhibition; pH 8, 25 °C; concentration(Oleoyl-CoA) 2.5e-06 to 1.5e-05 M, concentration(Nicotinate) 0 to 0.003 M, IC50(Nicotinate) 0.0001 M, concentration(sn-1,2-Dioleoylglycerol) 0.0002 M, Ki(Nicotinate) 5.57e-06 M, concentration(unknown compound) 0.05 mg/ml
  forward direction; tissue Hep-G2 cell; pH 8, 25 °C; concentration(Oleoyl-CoA) 3e-05 M, concentration(unknown compound) 0.05 mg/ml, concentration(sn-1,2-Dioleoylglycerol) 2.5e-05 to 0.0002 M, Ki(sn-1,2-Dioleoylglycerol) 6e-06 M, Km(sn-1,2-Dioleoylglycerol) 0.0001 M
Rattus norvegicus: diacylglycerol O-acyltransferase (EC 2.3.1.20). Source: Acyl coenzyme A dependent retinol esterification by acyl coenzyme A: diacylglycerol acyltransferase 1 (PMID 16214399).
  forward direction; tissue adipose tissue; inhibited by XP620; concentration(Oleoyl-CoA) 5e-05 M, concentration(Enzyme) 1 mg/ml, concentration(sn-1,2-Dioleoylglycerol) 0.0002 M, IC50(XP620) 1.7e-08 M

Reaction: Oleoyl-CoA + sn-1,2-Dioleoylglycerol <-> Coenzyme A + Trioleoylglycerol (SABIO-RK)